Pathway: CTP biosynthesis via de novo pathway
Organism: Azoarcus olearius

Class: Pyrimidine metabolism

Sub-pathway: UDP from UMP (UMPK route)
Step 1 of 1: Uridylate kinase, gene pyrH (azo1907), UniProt A1K6R9, EC 2.7.4.22
  UMP + ATP = UDP + ADP [RHEA:24400]
  Regulation: Inhibited by UTP.
  Location: Cytoplasm
  Evidence for the pathway: by sequence model

Sub-pathway: CTP from UDP
Step 2 of 2: CTP synthase, gene pyrG (azo2146), UniProt A1K7F8, EC 6.3.4.2
  UTP + L-glutamine + ATP + H2O = CTP + L-glutamate + ADP + phosphate + 2 H(+) [RHEA:26426]
  L-glutamine + H2O = L-glutamate + NH4(+) [RHEA:15889]
  UTP + NH4(+) + ATP = CTP + ADP + phosphate + 2 H(+) [RHEA:16597]
  Regulation: Allosterically activated by GTP, when glutamine is the substrate; GTP has no effect on the reaction when ammonia is the substrate. The allosteric effector GTP functions by stabilizing the protein conformation that binds the tetrahedral intermediate(s) formed during glutamine hydrolysis. Inhibited by the product CTP, via allosteric rather than competitive inhibition.
  Evidence for the pathway: by sequence model
